Possible Homo sapiens genes, matched automatically to the figure's text: ARF6, EPS15, LHCGR

Caption: Schematic representation of the ARF6 signaling pathway involved in HLHCGR internalization as deduced from the present study.
Paper: ARF6 Activated by the LHCG Receptor through the Cytohesin Family of Guanine Nucleotide Exchange Factors Mediates the Receptor Internalization and Signaling. Venkateswarlu Kanamarlapudi, et al. J Biol Chem. 2012 Jun 8;287(24):20443-20455. PMC3370224, F9
Pathway figure: The ARF6 signaling pathway involved in HLHCGR internalization as deduced from the present study
